A drug

[Properties]
* Formula: C13H12F3N6O4S3. Na
* Exact mass: 491.9932
* Mol weight: 492.46

[Efficacy]
* Antibacterial, Cell wall biosynthesis inhibitor

[Targets]
* penicillin binding protein

[Pathways of the targets]
* Peptidoglycan biosynthesis (ko00550)

[Interactions]
* Drug interaction

[Class]
* Antibacterial
* DG01710  beta-Lactam antibiotic
* DG01714  Cephalosporin skeleton group
* DG01488  Cephem

The drug described above: Cefazaflur sodium (USAN)
KEGG drug D03422

[Classification]
* Drug groups > Antibacterial > DG01710  beta-Lactam antibiotic > DG01714  Cephalosporin skeleton group > DG01488  Cephem
* Antimicrobials > Antibacterials > Cell wall biosynthesis inhibitor, beta-lactam > Other cephalosporin

[Comment]
* Cephalosporins

[Cross-references]
* CAS: 52123-49-6
* PubChem: 17397562
* LigandBox: D03422
* NIKKAJI: J9.783G
